MNXR129688: dihydroorotate oxidase (fumarate)

Reaction: FMNH2 (MNXM1107623) + 2 H(+) (MNXM1) + orotate (MNXM235) = FMN (MNXM1364147) + (S)-dihydroorotate (MNXM252)
Mass and charge balanced.
Compounds:
- FMNH2 (MNXM1107623; chebi:57618), C17H21N4O9P, charge -2, SMILES CC1=C(C)C=C2C(=C1)NC1=C(NC(=O)NC1=O)N2C[C@H](O)[C@H](O)[C@H](O)COP(=O)([O-])[O-]
- H(+) (MNXM1; mnx:PROTON), H, charge 1, SMILES [H+]
- orotate (MNXM235; chebi:30839), C5H3N2O4, charge -1, SMILES O=C1C=C(C(=O)[O-])NC(=O)N1
- FMN (MNXM1364147; chebi:17621), C17H21N4O9P, charge 0, SMILES CC1=C(C)C=C2C(=C1)N=C1C(=O)NC(=O)N=C1N2C[C@H](O)[C@H](O)[C@H](O)COP(=O)(O)O
- (S)-dihydroorotate (MNXM252; chebi:30864), C5H5N2O4, charge -1, SMILES O=C1C[C@@H](C(=O)[O-])NC(=O)N1
EC numbers: 1.3.98.1 (dihydroorotate oxidase (fumarate))

The same reaction in each source database:
- SABIO-RK 10404: Riboflavin-5-phosphate + L-Dihydroorotate = Orotate + Reduced FMN
